Valine, leucine and isoleucine degradation in Papiliotrema laurentii
Subsystem of papla-GEM, a genome-scale metabolic model of Papiliotrema laurentii. It holds 44 reactions and 27 genes.

1. 2-oxo-4-methyl-3-carboxypentanoate decarboxylation (r_0029), EC 2.6.1.42
   (2S)-2-isopropyl-3-oxosuccinate + H+ -> 4-methyl-2-oxopentanoate + CO2  (cytoplasm)
   Genes: PAPLA_03250

2. leucine transaminase (r_0699), EC 2.6.1.42
   2-oxoglutarate + L-leucine <-> 4-methyl-2-oxopentanoate + L-glutamate  (cytoplasm)
   Genes: PAPLA_03250

3. isoleucine transaminase (r_0663), EC 2.6.1.42
   2-oxoglutarate + L-isoleucine <-> (S)-3-methyl-2-oxopentanoate + L-glutamate  (cytoplasm)
   Genes: PAPLA_03250

4. valine transaminase (r_1087), EC 2.6.1.42
   2-oxoglutarate + L-valine <-> 3-methyl-2-oxobutanoate + L-glutamate  (cytoplasm)
   Genes: PAPLA_03250

5. 2-oxo-4-methyl-3-carboxypentanoate decarboxylation (r_0030), EC 2.6.1.42
   (2S)-2-isopropyl-3-oxosuccinate + H+ -> 4-methyl-2-oxopentanoate + CO2  (mitochondrion)
   Genes: PAPLA_03250

6. leucine transaminase (r_0700), EC 2.6.1.42
   2-oxoglutarate + L-leucine <-> 4-methyl-2-oxopentanoate + L-glutamate  (mitochondrion)
   Genes: PAPLA_03250

7. isoleucine transaminase (r_0664), EC 2.6.1.42
   2-oxoglutarate + L-isoleucine <-> (S)-3-methyl-2-oxopentanoate + L-glutamate  (mitochondrion)
   Genes: PAPLA_03250

8. valine transaminase, mitochondiral (r_1088), EC 2.6.1.42
   2-oxoglutarate + L-valine <-> 3-methyl-2-oxobutanoate + L-glutamate  (mitochondrion)
   Genes: PAPLA_03250

9. 4-aminobutyrate transaminase (r_0068), EC 2.6.1.19
   2-oxoglutarate + gamma-aminobutyrate -> L-glutamate + succinic semialdehyde  (cytoplasm)
   Genes: PAPLA_02875

10. acetyl-CoA C-acyltransferase (palmitoyl-CoA) (r_0100), EC 2.3.1.16
   3-oxooctadecanoyl-CoA + CoA -> acetyl-CoA + palmitoyl-CoA  (peroxisome)
   Genes: PAPLA_00899 or PAPLA_01492 or PAPLA_01644

11. acetyl-CoA C-acyltransferase (tetracosanoyl-CoA) (r_0101), EC 2.3.1.16
   3-oxohexacosanoyl-CoA + CoA -> acetyl-CoA + tetracosanoyl-CoA  (peroxisome)
   Genes: PAPLA_00899 or PAPLA_01492 or PAPLA_01644

12. acetyl-CoA C-acyltransferase (myristoyl-CoA) (r_0102), EC 2.3.1.16
   3-oxopalmitoyl-CoA + CoA -> acetyl-CoA + myristoyl-CoA  (peroxisome)
   Genes: PAPLA_00899 or PAPLA_01492 or PAPLA_01644

13. acetyl-CoA C-acetyltransferase (r_0103), EC 2.3.1.9
   2 acetyl-CoA -> acetoacetyl-CoA + CoA  (cytoplasm)
   Genes: PAPLA_00899 or PAPLA_01492 or PAPLA_01644

14. hydroxymethylglutaryl CoA synthase (r_0559), EC 2.3.3.10
   acetoacetyl-CoA + acetyl-CoA + H2O -> 3-hydroxy-3-methylglutaryl-CoA + CoA + H+  (cytoplasm)
   Genes: PAPLA_04117

15. acetyl-CoA C-acyltransferase (lauroyl-CoA) (r_0105), EC 2.3.1.16
   3-oxotetradecanoyl-CoA + CoA -> acetyl-CoA + lauroyl-CoA  (peroxisome)
   Genes: PAPLA_00899 or PAPLA_01492 or PAPLA_01644

16. acetyl-CoA C-acyltransferase (octanoyl-CoA) (r_0106), EC 2.3.1.16
   3-oxodecanoyl-CoA + CoA -> acetyl-CoA + octanoyl-CoA  (peroxisome)
   Genes: PAPLA_00899 or PAPLA_01492 or PAPLA_01644

17. acetyl-CoA C-acyltransferase (decanoyl-CoA) (r_0107), EC 2.3.1.16
   3-oxolauroyl-CoA + CoA -> acetyl-CoA + decanoyl-CoA  (peroxisome)
   Genes: PAPLA_00899 or PAPLA_01492 or PAPLA_01644

18. aldehyde dehydrogenase (acetaldehyde, NADP) (r_0173), EC 1.2.1.4
   acetaldehyde + H2O + NADP(+) -> acetate + 2 H+ + NADPH  (cytoplasm)
   Genes: PAPLA_01760 or PAPLA_02435 or PAPLA_03515 or PAPLA_04152 or PAPLA_04722 or PAPLA_05667

19. aldehyde dehydrogenase (acetylaldehyde, NAD) (r_0174), EC 1.2.1.5
   acetaldehyde + H2O + NAD -> acetate + 2 H+ + NADH  (mitochondrion)
   Genes: PAPLA_00036 or PAPLA_01760 or PAPLA_02435 or PAPLA_03515 or PAPLA_04152 or PAPLA_04722 or PAPLA_05667

20. aldehyde dehydrogenase (acetylaldehyde, NADP) (r_0175), EC 1.2.1.5
   acetaldehyde + H2O + NADP(+) -> acetate + 2 H+ + NADPH  (mitochondrion)
   Genes: PAPLA_00036 or PAPLA_01760 or PAPLA_02435 or PAPLA_03515 or PAPLA_04152 or PAPLA_04722 or PAPLA_05667

21. aldehyde dehydrogenase (indole-3-acetaldehyde, NAD) (r_0176), EC 1.2.1.5
   H2O + indol-3-ylacetaldehyde + NAD -> 2 H+ + indole-3-acetate + NADH  (mitochondrion)
   Genes: PAPLA_00036 or PAPLA_01760 or PAPLA_02435 or PAPLA_03515 or PAPLA_04152 or PAPLA_04722 or PAPLA_05667

22. aldehyde dehydrogenase (indole-3-acetaldehyde, NADP) (r_0177), EC 1.2.1.4
   H2O + indol-3-ylacetaldehyde + NADP(+) -> 2 H+ + indole-3-acetate + NADPH  (cytoplasm)
   Genes: PAPLA_01760 or PAPLA_02435 or PAPLA_03515 or PAPLA_04152 or PAPLA_04722 or PAPLA_05667

23. aldehyde dehydrogenase (indole-3-acetaldehyde, NADP) (r_0178), EC 1.2.1.5
   H2O + indol-3-ylacetaldehyde + NADP(+) -> 2 H+ + indole-3-acetate + NADPH  (mitochondrion)
   Genes: PAPLA_00036 or PAPLA_01760 or PAPLA_02435 or PAPLA_03515 or PAPLA_04152 or PAPLA_04722 or PAPLA_05667

24. Aminobutyraldehyde dehydrogenase (r_0201), EC 1.2.1.5
   4-aminobutanal + H2O + NAD -> gamma-aminobutyrate + 2 H+ + NADH  (mitochondrion)
   Genes: PAPLA_00036 or PAPLA_01760 or PAPLA_02435 or PAPLA_03515 or PAPLA_04152 or PAPLA_04722 or PAPLA_05667

25. pyruvate dehydrogenase (r_0961), EC 1.2.4.1, 1.8.1.4, 2.3.1.12
   CoA + NAD + pyruvate -> acetyl-CoA + CO2 + NADH  (mitochondrion)
   Genes: PAPLA_04542 or (PAPLA_04816 and PAPLA_02580 and PAPLA_02484 and PAPLA_00369 and PAPLA_00369) or PAPLA_02883

26. acetyl-CoA C-acetyltransferase (r_0104), EC 2.3.1.9
   2 acetyl-CoA -> acetoacetyl-CoA + CoA  (mitochondrion)
   Genes: PAPLA_00899 or PAPLA_01492 or PAPLA_01644

27. hydroxymethylglutaryl CoA synthase (r_0560), EC 2.3.3.10
   acetoacetyl-CoA + acetyl-CoA + H2O -> 3-hydroxy-3-methylglutaryl-CoA + CoA + H+  (mitochondrion)
   Genes: PAPLA_04117

28. acetyl-CoA C-acyltransferase (acetyl-CoA) (r_2283), EC 2.3.1.16
   CoA + acetoacetyl-CoA -> 2 acetyl-CoA  (peroxisome)
   Genes: PAPLA_00899 or PAPLA_01492 or PAPLA_01644

29. acetyl-CoA C-acyltransferase (butanoyl-CoA) (r_2284), EC 2.3.1.16
   CoA + 3-oxohexanoyl-CoA -> acetyl-CoA + butanoyl-CoA  (peroxisome)
   Genes: PAPLA_00899 or PAPLA_01492 or PAPLA_01644

30. acetyl-CoA C-acyltransferase (hexanoyl-CoA) (r_2285), EC 2.3.1.16
   CoA + 3-oxooctanoyl-CoA -> acetyl-CoA + hexanoyl-CoA  (peroxisome)
   Genes: PAPLA_00899 or PAPLA_01492 or PAPLA_01644

31. acetyl-CoA C-acyltransferase (stearoyl-CoA) (r_2286), EC 2.3.1.16
   CoA + 3-oxoicosanoyl-CoA -> acetyl-CoA + stearoyl-CoA  (peroxisome)
   Genes: PAPLA_00899 or PAPLA_01492 or PAPLA_01644

32. acetyl-CoA C-acyltransferase (icosanoyl-CoA) (r_2287), EC 2.3.1.16
   CoA + 3-oxodocosanoyl-CoA -> acetyl-CoA + icosanoyl-CoA  (peroxisome)
   Genes: PAPLA_00899 or PAPLA_01492 or PAPLA_01644

33. acetyl-CoA C-acyltransferase (docosanoyl-CoA) (r_2288), EC 2.3.1.16
   CoA + 3-oxotetracosanoyl-CoA -> acetyl-CoA + docosanoyl-CoA  (peroxisome)
   Genes: PAPLA_00899 or PAPLA_01492 or PAPLA_01644

34. acetyl-CoA C-acyltransferase (cis-tetradec-7-enoyl-CoA) (r_2289), EC 2.3.1.16
   CoA + 3-oxo-cis-hexadec-9-enoyl-CoA -> acetyl-CoA + cis-tetradec-7-enoyl-CoA  (peroxisome)
   Genes: PAPLA_00899 or PAPLA_01492 or PAPLA_01644

35. acetyl-CoA C-acyltransferase (cis-dodec-5-enoyl-CoA) (r_2290), EC 2.3.1.16
   CoA + 3-oxo-cis-tetradec-7-enoyl-CoA -> acetyl-CoA + cis-dodec-5-enoyl-CoA  (peroxisome)
   Genes: PAPLA_00899 or PAPLA_01492 or PAPLA_01644

36. acetyl-CoA C-acyltransferase (cis-dec-3-enoyl-CoA) (r_2291), EC 2.3.1.16
   CoA + 3-oxo-cis-dodec-5-enoyl-CoA -> acetyl-CoA + cis-dec-3-enoyl-CoA  (peroxisome)
   Genes: PAPLA_00899 or PAPLA_01492 or PAPLA_01644

37. acetyl-CoA C-acyltransferase (cis-hexadec-7-enoyl-CoA) (r_2292), EC 2.3.1.16
   CoA + 3-oxo-cis-octadec-9-enoyl-CoA -> acetyl-CoA + cis-hexadec-7-enoyl-CoA  (peroxisome)
   Genes: PAPLA_00899 or PAPLA_01492 or PAPLA_01644

38. acetyl-CoA C-acyltransferase (cis-tetradec-5-enoyl-CoA) (r_2293), EC 2.3.1.16
   CoA + 3-oxo-cis-hexadec-7-enoyl-CoA -> acetyl-CoA + cis-tetradec-5-enoyl-CoA  (peroxisome)
   Genes: PAPLA_00899 or PAPLA_01492 or PAPLA_01644

39. acetyl-CoA C-acyltransferase (cis-dodec-3-enoyl-CoA) (r_2294), EC 2.3.1.16
   CoA + 3-oxo-cis-tetradec-5-enoyl-CoA -> acetyl-CoA + cis-dodec-3-enoyl-CoA  (peroxisome)
   Genes: PAPLA_00899 or PAPLA_01492 or PAPLA_01644

40. 3-methylcrotonyl-CoA carboxylase (y300048), EC 6.4.1.4
   3-methylcrotonyl-CoA + ATP + bicarbonate -> 3-methylglutaconyl-CoA + ADP + phosphate  (mitochondrion)
   Genes: PAPLA_04166 or PAPLA_05598 or PAPLA_05918
   Evidence: PMID 051946

41. tetrahydrofolate aminomethyltransferase (r_1030), EC 1.4.4.2, 1.8.1.4, 2.1.2.10
   5,10-methenyl-THF + H2O -> 5-formyltetrahydrofolic acid + H+  (mitochondrion)
   Genes: PAPLA_06127 and PAPLA_02484 and PAPLA_00539

42. glycine-cleavage complex (lipoamide) (r_0505), EC 1.2.4.2, 1.4.4.2, 1.8.1.4, 2.1.2.10, 2.3.1.61
   dihydrolipoamide + NAD -> H+ + lipoamide + NADH  (mitochondrion)
   Genes: (PAPLA_03685 and PAPLA_02484 and PAPLA_01932) or PAPLA_03721 or (PAPLA_03685 and PAPLA_02484 and PAPLA_01932) or PAPLA_03721 or PAPLA_01932 or PAPLA_03721

43. oxoglutarate dehydrogenase (lipoamide) (r_0832), EC 1.2.4.2, 1.8.1.4, 2.3.1.61
   2-oxoglutarate + H+ + lipoamide -> CO2 + S(8)-succinyldihydrolipoamide  (mitochondrion)
   Genes: (PAPLA_03685 and PAPLA_02484 and PAPLA_01932) or PAPLA_03721

44. oxoglutarate dehydrogenase (dihydrolipoamide S-succinyltransferase) (r_0831), EC 1.2.4.2, 1.8.1.4, 2.3.1.61
   CoA + S(8)-succinyldihydrolipoamide -> dihydrolipoamide + succinyl-CoA  (mitochondrion)
   Genes: (PAPLA_03685 and PAPLA_02484 and PAPLA_01932) or PAPLA_03721